Solabiose
KEGG compound C22512

[Properties]
  Formula: C12H22O11
  Exact mass: 342.1162
  Mol weight: 342.2965

[Reactions]
  Solabiose + Orthophosphate <=> D-Galactose + D-Glucose 1-phosphate (R13002, EC 2.4.1.389)

[Cross-references]
  CAS: 75023-56-2
